Possible Homo sapiens genes, matched automatically to the figure's text: LAT, FYN, LYN, HCK, SYK, PDK1, BTK, MTOR

Caption: FcϵRI signaling in mast cells proceeds through a network of signaling molecules and adaptor proteins, ultimately leading to effects on cell migration and adhesion, growth and survival, degranulation, eicosanoid production, and cytokine and chemokine production. FcϵRI in mast cells is a tetrameric complex consisting of an α-subunit, a β-subunit, and two disulfide-bonded γ-subunits (blue). Proximal FcϵRI signaling is mediated through Src family kinases and Syk (yellow). Adaptor proteins include LAT, NTAL/LAB/LAT2, Grb2, Gads, and SLP76 (aqua). Lipid signaling pathways are mediated by PI3K, SphK, PLD, and PLCγ (purple). Calcium signaling proceeds through a two-step process, consisting of the initial release of intracellular ER calcium stores, followed by extracellular calcium influx (green). Additional signaling molecules and pathways include Btk, which links PI3K activation to PLCγ activation (brown); Ras/MAPK pathways (orange); the PDK1/Akt/mTOR pathway (gray); PKCs (white); and NF-κB (pink). PA, phosphatidic acid; IP3R, inositol 1,4,5-trisphosphate receptor.
Paper: Immunoglobulin E Receptor Signaling and Asthma. Lawren C. Wu. J Biol Chem. 2011 Sep 23;286(38):32891-32897. PMC3190874, FIGURE 1
Pathway figure: Immunoglobulin E Receptor Signaling and Asthma.
